PDE6C (phosphodiesterase 6C, cGMP-specific, cone, alpha prime)
Signalling relations curated in SPIKE. Organism: Homo sapiens.

Member of: PDE6 (complex)